PrpR regulon
Oceanobacter sp. RED65, RegPrecise 3

Biological process: Methylcitrate utilization
Effector: 2-methylcitrate
Regulator family: GntR/Others
Regulator locus tag: RED65_03680
Regulog: PrpR - Oceanospirillales/Alteromonadales
Regulator type: Transcription factor
Regulation mode: repressor
Size: 5 genes in 1 operons
Method: comparative genomics reconstruction; positions are relative to the first gene's start codon

Regulated operons:
Operon prpR-prpB-prpC-acnD-prpF
  Sites: TTTGTCTACAAT at -78 (score 4.6); ATTGTAGACAAT at -16 (score 5.1)
  prpR (RED65_03680): Propionate catabolism transcriptional regulator, GntR family
  prpB (RED65_03675): Methylisocitrate lyase (EC 4.1.3.30)
  prpC (RED65_03670): 2-methylcitrate synthase (EC 2.3.3.5)
  acnD (RED65_03665): Aconitate hydratase, predicted 2-methylcitrate dehydratase FeS dependent (EC 4.2.1.79)
  prpF (RED65_03660): Aconitase accessory protein PrpF
